Organism: Homo sapiens
Source: PhosphoSitePlus regulatory sites

Modified sites with a known effect (2):
- Y117 phosphorylation: LLDPTVEyVKFSKER | function: protein degradation; molecular association, regulation; ubiquitination; phosphorylation | process: cell motility, induced | protein binding: SOCS6 (induced) | note: induces Cas phosphorylation | PMID 34169835
- K334 monomethylation: DRRALSLkAHQSESY | function: molecular association, regulation; protein conformation | process: carcinogenesis, induced; cell motility, induced; cytoskeletal reorganization; signaling pathway regulation | note: leading to breast cancer metastasis; FMNL3 could promote migrating force through cytoskeleton remodeling and regulate cell protrusions at the lamellipodia | PMID 37790557; 38296970

Protein: BCAR3 (BCAR3 adaptor protein, NSP family member)
Protein type: Adaptor/scaffold; GEF; GEF, Ras; Motility/polarity/chemotaxis
UniProt: O75815
